Reaction: H(+) [side 1] + ADP [side 1] + PS(18:0/18:3(9Z,12Z,15Z)) [side 2] + phosphate [side 1] = ATP [side 1] + PS(18:0/18:3(9Z,12Z,15Z)) [side 1] + H2O [side 1]
Mass and charge balanced. Transport between compartments.
Compounds:
- H(+) (MNXM1; mnx:PROTON), H, charge 1, SMILES [H+]
- ADP (MNXM40333; chebi:456216), C10H12N5O10P2, charge -3, SMILES NC1=NC=NC2=C1N=CN2[C@@H]1O[C@H](COP(=O)([O-])OP(=O)([O-])[O-])[C@@H](O)[C@H]1O
- PS(18:0/18:3(9Z,12Z,15Z)) (MNXM78772; chebi:90017), C42H76NO10P, charge 0, SMILES CC/C=C\C/C=C\C/C=C\CCCCCCCC(=O)O[C@H](COC(=O)CCCCCCCCCCCCCCCCC)COP(=O)(O)OC[C@H](N)C(=O)O
- phosphate (MNXM9; chebi:43474), HO4P, charge -2, SMILES [H]OP(=O)([O-])[O-]
- ATP (MNXM3; chebi:30616), C10H12N5O13P3, charge -4, SMILES NC1=NC=NC2=C1N=CN2[C@@H]1O[C@H](COP(=O)([O-])OP(=O)([O-])OP(=O)([O-])[O-])[C@@H](O)[C@H]1O
- H2O (WATER; mnx:WATER), H2O, charge 0, SMILES [H]O[H]

The same reaction in each source database:
- ModelSEED: H2O [inside] + ATP [inside] + 1-18:0-2-18:3-phosphatidylserine [inside] = ADP [inside] + Phosphate [inside] + H+ [inside] + 1-18:0-2-18:3-phosphatidylserine [outside]

Names: Mg2+-ATPase; 3.6.3.1-RXN.ce.metaexp.CPD-8339_CPD-8339; ATP phosphohydrolase (phospholipid-flipping); aminophospholipid-transporting ATPase; flippase; phospholipid-translocating ATPase
EC numbers: 3.6.3.1 (Transferred entry: 7.6.2.1)
Source identifiers: ModelSEED rxn18276
MetaNetX MNXR174603
